dUMP + H2O = 2'-deoxyuridine + phosphate
Rhea reaction RHEA:29355

Left side:
- dUMP [dUMP(2−)]: CHEBI:246422; formula C9H11N2O8P, charge -2; SMILES O=c1ccn([C@H]2C[C@H](O)[C@@H](COP(=O)([O-])[O-])O2)c(=O)[nH]1
- H2O [water]: CHEBI:15377; formula H2O, charge 0; SMILES O
Right side:
- 2'-deoxyuridine: CHEBI:16450; formula C9H12N2O5, charge 0; SMILES O=c1ccn([C@H]2C[C@H](O)[C@@H](CO)O2)c(=O)[nH]1
- phosphate [hydrogenphosphate]: CHEBI:43474; formula HO4P, charge -2; SMILES O=P([O-])([O-])O
Reaction SMILES (left to right): O=C1C=CN([C@H]2C[C@H](O)[C@@H](COP(=O)([O-])[O-])O2)C(=O)N1.[H]O[H]>>O=C1C=CN([C@H]2C[C@H](O)[C@@H](CO)O2)C(=O)N1.O=P([O-])([O-])O
Status: approved, chemically balanced.
Gene Ontology function: GO:0002953 5'-deoxynucleotidase activity
Cross-references: EcoCyc RXN-14143; MetaCyc RXN-14143; KEGG R02102
Specific form of: a 2'-deoxyribonucleoside 5'-phosphate + H2O = a 2'-deoxyribonucleoside + phosphate (RHEA:36167)

Enzymes curated in Swiss-Prot (6 proteins, 3 organisms):
- Escherichia coli (strain K12): yjjG, Pyrimidine 5'-nucleotidase YjjG (P0A8Y1; experimental; PMID:15489502); yfbR, 5'-deoxynucleotidase YfbR (P76491; experimental; PMID:15489502, PMID:18353368)
- Homo sapiens (Human): NT5C, 5'(3')-deoxyribonucleotidase, cytosolic type (Q8TCD5; experimental); NT5M, 5'(3')-deoxyribonucleotidase, mitochondrial (Q9NPB1; experimental; PMID:10899995, PMID:16004879)
- Mus musculus (Mouse): Nt5m, 5'(3')-deoxyribonucleotidase, mitochondrial (Q8VCE6; experimental; PMID:12234672); Nt5c, 5'(3')-deoxyribonucleotidase, cytosolic type (Q9JM14; experimental; PMID:10681516)

Literature: PMID:15489502, PMID:16297670
